Automatic matches of the figure's words to Homo sapiens gene names (unchecked): EDN1, KLK1, CAT, ICAM1, ELAVL1, TNF, SOD2, NOD1, NR1H2, HMGCR, ADIPOQ, CD36, CAMK2D, BDNF, CAMK2G, ANGPTL4, TP53, SOCS3, CSF3, LPL, GNAQ, FOXO1, ITGA11, EDNRA, IL1B, STK11, LEP, SOCS1, MTOR, PRKCB, YWHAQ, FN1, IGF1R, IGF1, SIRT1, SLC2A4, CYP2J2, SPP1, NOS3, CDKN2A, TLR4, AGTR1, INS, SERPINE1, NR1H3, MMP7, RHOA, NOS1, ATP2A2, ATP2A3, CCL2, ACE, GADD45A, AGT

Caption: Pathway of diabetic cardiomyopathy network (Blue circle stands for breast cancer gene. Red diamond stands for pathway).
Paper: Use of a Systematic Pharmacological Methodology to Explore the Mechanism of Shengmai Powder in Treating Diabetic Cardiomyopathy. Shi-ying Zhang, et al. Med Sci Monit. 2020;26:e919029-1-e919029-18. PMC7020766, F3
Pathway figure: Pathway of diabetic cardiomyopathy network (Blue circle stands for breast cancer gene
